Pathway figure: Pathway model of NLRP3 inflammasome-mediated inflammation
Paper: Melatonin Ameliorates Hemorrhagic Transformation via Suppression of ROS-Induced NLRP3 Activation after Cerebral Ischemia in Hyperglycemic Rats. Anwen Shao, et al. Oxid Med Cell Longev. 2021;2021:6659282. PMC7972845, F8
Text mining of the figure suggests these Homo sapiens genes: NLRP3, IL1B, PYCARD, CASP1, CASP2, CASP8, CASP9, CASP14, CASP12, CASP3, CASP4, CASP5, CASP6, CASP7, CASP10

Caption: The pathway model of NLRP3 inflammasome-mediated inflammation. Under hyperglycemic cellular condition, large amounts of ROS are produced in mitochondria and accumulated intracellularly. This high concentration of ROS leads to the release of TXNIP from oxidized TRX and in turn directly binds to the leucine-rich region of NLRP3 (omitted in this figure), Subsequently, NLRP3 oligomerizes and recruits ASC and procaspase 1 to form the NLRP3 inflammasome complex, which triggers the activation of caspase 1 and the release of proinflammatory cytokines like IL-1β. Finally, inflammatory response is induced by abundant proinflammatory cytokines. DX: dextrose; ROS: reactive oxygen species; TXNIP: thioredoxin-interacting protein; TRX: thioredoxin; ASC: apoptosis-associated speck-like protein containing a caspase recruitment domain; IL-1β: interleukin-1β.
